Probable prolyl-tRNA synthetase, mitochondrial (AIM10, YER087W, UniProt P39965); also called Altered inheritance rate of mitochondria protein 10, Proline--tRNA ligase, ProRS

Organism: Saccharomyces cerevisiae S288C
EC: 6.1.1.15
Location: Mitochondrion
General function: Involved in nucleotide binding
Specific function: ATP + L-proline + tRNA(Pro) = AMP + diphosphate + L-prolyl-tRNA(Pro)

Metabolites
Adenosine monophosphate; Adenosine triphosphate; Pyrophosphate; L-Proline

Gene Ontology
Component: cell part; intracellular part; cytoplasm
Function: nucleoside binding; purine nucleoside binding; adenyl nucleotide binding; proline-tRNA ligase activity; adenyl ribonucleotide binding; ATP binding; ligase activity, forming carbon-oxygen bonds; ligase activity, forming aminoacyl-tRNA and related compounds; aminoacyl-tRNA ligase activity; catalytic activity; nucleotide binding; ligase activity; binding
Process: cellular macromolecule biosynthetic process; translation; prolyl-tRNA aminoacylation; metabolic process; cellular macromolecule metabolic process; macromolecule metabolic process; RNA metabolic process; ncRNA metabolic process; tRNA metabolic process; biosynthetic process; tRNA aminoacylation; tRNA aminoacylation for protein translation; macromolecule biosynthetic process

References
PMID 9169868, PMID 14562106, PMID 16823961, PMID 17287358